MNXR154840: reaction in the MetaNetX namespace

Reaction: Apo carboxylase (MNXM1092577) + Holo carboxylase (MNXM1093193) + biotinyl-5'-AMP (MNXM1104306) = AMP (MNXM728294)
Not balanced or not checked.

The same reaction in each source database:
- BiGG BACCL2: AMP C10H12N5O7P = Biotinyl 5  AMP C20H27N7O9PS + Apo carboxylase + Holo carboxylase
